Type: small molecule
Organism: Homo sapiens

Targets:
- [this small molecule] up-regulates the quantity of peptide antigen (small molecule) as its precursor. PMID 31810556

Regulator: oligopeptide
Identifier: CHEBI:25676